MetaCyc pathway class: Erythritol Degradation

ModelSEED biochemistry holds 7 reactions in this class.

Broader classes: Sugar Alcohol Degradation; Sugar Derivative Degradation; Secondary Metabolite Degradation; Degradation/Utilization/Assimilation

Pathways whose reactions all fall in this class (2):
- erythritol degradation I (5 reactions)
- erythritol degradation II (3 reactions)